SNORD114-15 (Homo sapiens): relations recorded in Comparative Toxicogenomics Database

SNORD114-15 is affected by benzo[a]pyrene [PMID 27901495]; methylisothiazolinone [PMID 31629900].